# Epithelial Na+ Channel (ENaC)
Organism: Homo sapiens
Source: TCDB, family

Members (6):
- ASIC5, PON1, SCNN1A, SCNN1B, SCNN1D, SCNN1G